Aurora Kinase A Is Involved in Controlling the Localization of Aquaporin-2 in Renal Principal Cells
Aurora Kinase A Is Involved in Controlling the Localization of Aquaporin-2 in Renal Principal Cells. Sandrine Baltzer, et al. Int J Mol Sci. 2022 Jan;23(2):763. PMC8776063, F13

Aurora-A inhibitor I and Alisertib inhibit the redistribution of aquaporin-2 (AQP2) in renal principal cells by different mechanisms. (A) Under physiological conditions, the binding of arginine-vasopressin (AVP) to the vasopressin V2 receptor (V2R) activates adenylyl cyclase (AC) and increases intracellular cyclic adenosine monophosphate (cAMP). The redistribution of AQP2 to the plasma membrane involves actin remodeling. The actin regulatory protein cofilin-1 (CFL1) is phosphorylated (P) at serine (Ser) 3 and thereby inactivated by LIM kinase 1 (LIMK-1) and Aurora kinase A (AURKA). Inactive CFL1 promotes the formation and maintenance of filamentous (F-)actin stress fibers. The depolymerization of F-actin into globular (G-)actin monomers is induced after reactivation of CFL1 by dephosphorylation by slingshot phosphatase 1 (SSH-1) and chronophin (CIN). (B) Aurora-A inhibitor I inhibits AURKA and decreases the CFL1 phosphorylation in stimulated cells. It thereby promotes the F-actin depolymerization. (C) Alisertib inhibits AURKA and increases the amount of F-actin stress fibers without affecting the CFL1 phosphorylation, indicating that another signaling pathway is involved.

Candidate Homo sapiens genes, from OCR of the figure and alias matching: AVP, AURKA, CFL1, SSH1, AQP2
